MNXR154551: Aldehyde dehydrogenase (trans-hexadec-2-enal)

Reaction: (E)-hexadec-2-enoate + NADH = Hexadecenal + NAD(+) + H2O
Not balanced or not checked.
Compounds:
- (E)-hexadec-2-enoate (MNXM1093131; biggM:hdc2ea)
- NADH (MNXM10; chebi:57945), C21H27N7O14P2, charge -2, SMILES NC(=O)C1=CN([C@@H]2O[C@H](COP(=O)([O-])OP(=O)([O-])OC[C@H]3O[C@@H](N4C=NC5=C4N=CN=C5N)[C@H](O)[C@@H]3O)[C@@H](O)[C@H]2O)C=CC1
- Hexadecenal (MNXM728263; biggM:hxdceal)
- NAD(+) (MNXM8; chebi:57540), C21H26N7O14P2, charge -1, SMILES NC(=O)C1=CC=C[N+]([C@@H]2O[C@H](COP(=O)([O-])OP(=O)([O-])OC[C@H]3O[C@@H](N4C=NC5=C4N=CN=C5N)[C@H](O)[C@@H]3O)[C@@H](O)[C@H]2O)=C1
- H2O (WATER; mnx:WATER), H2O, charge 0, SMILES [H]O[H]

The same reaction in each source database:
- BiGG ALDD3C161_c (Aldehyde dehydrogenase (trans-hexadec-2-enal)): 2 H+ + Nicotinamide adenine dinucleotide - reduced + (E)-hexadec-2-enoate = H2O H2O + Nicotinamide adenine dinucleotide + Hexadecenal
